Regulon: FruR regulon
Organism: Vibrio parahaemolyticus RIMD 2210633
Source: RegPrecise 3
Regulator type: Transcription factor
Regulation mode: repressor
Size: 4 genes in 2 operons
Method: comparative genomics reconstruction; positions are relative to the first gene's start codon
Biological process: Fructose utilization
Effector: Fructose-1-phosphate; Fructose-1,6-diphosphate
Regulator family: LacI
Regulator locus tag: VPA0814
Regulog: FruR - Vibrionales

Regulated operons:
Operon fruB-fruK-fruA
  Sites: GCTGAACCGATTCAGT at -294 (score 5.1); GCTGAAAGGATTCAGC at -272 (score 5.2); GCTGAATCGATTCAGT at -114 (score 5.6)
  fruB (VPA0813): Fructose-specific phosphocarrier protein HPr (EC 2.7.1.69) / PTS system, fructose-specific IIA component (EC 2.7.1.69)
  fruK (VPA0812): 1-phosphofructokinase (EC 2.7.1.56)
  fruA (VPA0811): PTS system, fructose-specific IIB component (EC 2.7.1.69) / PTS system, fructose-specific IIC component (EC 2.7.1.69)
Operon fruR
  Sites: ACTGAATCGATTCAGC at -266 (score 5.2); GCTGAATCCTTTCAGC at -108 (score 5.1); ACTGAATCGGTTCAGC at -86 (score 4.8)
  fruR (VPA0814): Fructose operon transcriptional regulator FruR, LacI family
